Organism: Saccharomyces cerevisiae S288C
Source: YHTP2008, clusters from affinity purification and mass spectrometry

Subunits:
- ESC8
- HTB1
- IOC2
- IOC3
- IOC4
- ISW1
- ISW2
- ITC1
- MOT1
- PDC2
- RSC8
- STH1
- TOP1
- VPS1
- YJL065C

Related known complex: Topoisomerases; Nucleosomal protein complex; RSC complex; chromatin accessibility complex; ISW1 complex

Complex: High-throughput cluster 16